# Uncharacterized MFS-type transporter ycaD (ycaD, Z1244, UniProt Q8XEB7)

Organism: Escherichia coli K-12 MG1655
Location: Cell inner membrane; Multi-pass membrane protein
General function: Involved in transmembrane transport
Specific function: Specific function unknown